Organisms with evidence: Gemmata obscuriglobus, Oryza sativa
Source: PlantCyc 17.0

Reactions in order:
1. (3S)-2,3-epoxy-2,3-dihydrosqualene => parkeol (EC 5.4.99.47)
   enzyme: parkeol synthase [Oryza sativa], encoded by Os11g08569; evidence: PMID 21526825, 17393211, 14660793. Note: This enzyme is one of several putative triterpene synthases in rice. It catalyzes the formation of parkeol when expressed in yeast and it does not appear to form any side products. To date, the presence of parkeol has not been reported in Oryza sativa Japonica Group, but it has been detected in other plant species such as the shea tree Vitellaria paradoxa and olives (Olea europaea), as well as in the bacterium Gemmata obscuriglobus and in sea cucumbers.

Genes (1): Os11g08569

This is the pathway parkeol biosynthesis

Identifier: PWY-8027
Pathway class: Sterol Biosynthesis
Linked pathways: (3S)-2,3-epoxy-2,3-dihydrosqualene -> epoxysqualene biosynthesis
Expected taxonomic range: Viridiplantae; Planctomycetota
References: PMID 21526825, 17393211, 14660793

Summary:
Oxidosqualene cyclases (OSCs) are among the most conserved sterol bosynthetic enzymes at the sequence level, and homologues have been detected in all species capable of sterol synthesis. There are two main types of sterols-producing OSCs based on the end product of the cyclization: EC 5.4.99.7, lanosterol synthase, which is found in animals, fungi, choanozoa, trypanosomatids, dinoflagellates, and some bacteria such as Methylococcus capsulatus; and EC 5.4.99.8, cycloartenol synthase, which is found in higher plants, red and green algae, amoebozoa, diatoms, euglenids, heterolobosea and some bacteria such as Stigmatella aurantiaca (see cycloartenol biosynthesis) [PMID 12519197, 24596261]. A rare third type is EC 5.4.99.47, parkeol synthase [PMID 21526825]. Parkeol is rare lanosterol isomer. It has been detected in several plant species such as the shea tree Vitellaria paradoxa and olives (Olea europaea) [PMID 17393211]. Parkeol has also been detected in sea cucumbers, and is produced by dome bacteria such as Gemmata obscuriglobus [PMID 14660793]. While parkeol has not been detected in rice, a recombinant rice enzyme expressed in yeast was found to catalyze the formation of parkeol with no side products [PMID 21526825].
